Reduced cortical thickness leads to Increase risk, microcephaly
Key event relationship 3143, AOP-Wiki
Upstream event: Reduced cortical thickness
Downstream event: Increase risk, microcephaly

Part of:
- Retinoic acid receptor agonism during neurodevelopment leading to microcephaly (AOP 523)